Cutting the molecular brakes to achieve cardiac regeneration
Cutting the molecular brakes to achieve cardiac regeneration. Victoria L. Nelson, et al. Cell Death Differ. 2021 Mar;28(3):1126-1129. PMC7937672, F1

Diverse sources elevate cytoplasmic Ctnnb1 in cardiomyocytes after infarction and can result in isoform switching by alternative splicing to raise levels of Pkm2 (typically in dimer but also monomer/tetramer forms) resulting in restricted Ctnnb1 mediated cytoprotection and cardiomyocyte induced proliferation, with direct or secondary effects on mitogenesis, angiogenesis and ATP-bioavailability to support the energy- and macromolecule-dependent hyperplasia (Akt; protein kinase-b; CamkII: calcium-dependent protein kinase II; Ctnnb1: beta-catenin-1; Dvl: dishevelled; Fak: focal adhesion kinase; Frzd: frizzled receptor; Glut-1/4: glucose transporter-1/4; Gsk-3β: glycogen synthase kinase 3-beta; Hif1α: Hypoxia-inducible factor 1-alpha; Ilk: integrin-linked kinases; Ldh: lactate dehydrogenase; Lrp5/6: low-density lipoprotein receptor-related protein; Nfat: Nuclear factor of activated T-cells; Nfkb: Nuclear factor NF-kappa-B; Nlk: nemo-like kinase; PEP: phosphoenolpyruvate; Pi3k: phosphoinositide 3-kinase; Pkc: protein kinase C; Pkm2: muscle pyruvate kinase 2; PPP: pentose phosphate pathway; Rapgef5: rap guanine nucleotide exchange factor 5; Ror: tyrosine-protein kinase transmembrane receptor; Tak1: transforming growth factor-β-activated kinase 1; Tcf/Lef: T-cell factor/lymphoid enhancer-binding factor).

Possible Homo sapiens genes, matched automatically to the figure's text: ILK, LRP5, LRP6, CTNNB1, RAPGEF5, HIF1A, TEF
